Regulon: FMN regulon
Species: Ralstonia metallidurans CH34
Database: RegPrecise 3
Biological process: Riboflavin biosynthesis
Effector: Flavin mononucleotide
Regulator family: RF00050
Regulog: FMN - Ralstonia
Regulator type: RNA regulatory element
Size: 1 genes in 1 operons
Method: comparative genomics reconstruction; positions are relative to the first gene's start codon

Regulated operons:
- ribB. Element: GCGGAATTCGCATGA... at -126 (score 98.9). Genes: ribB (Rmet_4758): 3,4-dihydroxy-2-butanone 4-phosphate synthase.
